MNXR187939: reaction in the MetaNetX namespace

Reaction: (25R)-3-oxocholest-4-en-26-ol (MNXM145954) + 2 Oxidized-ferredoxins (MNXM588581) + H2O (WATER) = 2 H(+) (MNXM1) + 2 Reduced-ferredoxins (MNXM681091) + O2 (MNXM735438) + cholest-4-en-3-one (MNXM973)
Mass and charge balanced.
Compounds:
- (25R)-3-oxocholest-4-en-26-ol (MNXM145954; chebi:83861), C27H44O2, charge 0, SMILES C[C@@H](CO)CCC[C@@H](C)[C@H]1CC[C@H]2[C@@H]3CCC4=CC(=O)CC[C@]4(C)[C@H]3CC[C@]12C
- Oxidized-ferredoxins (MNXM588581; seedM:cpd27757), Fe2S2*8, charge 6, SMILES [*][*][Fe+3]1([*][*])S[Fe+3]([*][*])([*][*])S1
- H2O (WATER; mnx:WATER), H2O, charge 0, SMILES [H]O[H]
- H(+) (MNXM1; mnx:PROTON), H, charge 1, SMILES [H+]
- Reduced-ferredoxins (MNXM681091; seedM:cpd28082), Fe2S2*8, charge 5, SMILES [*][*][Fe+2]1([*][*])S[Fe+3]([*][*])([*][*])S1
- O2 (MNXM735438; chebi:15379), O2, charge 0, SMILES O=O
- cholest-4-en-3-one (MNXM973; chebi:16175), C27H44O, charge 0, SMILES CC(C)CCC[C@@H](C)[C@H]1CC[C@H]2[C@@H]3CCC4=CC(=O)CC[C@]4(C)[C@H]3CC[C@]12C

The same reaction in each source database:
- ModelSEED rxn48335: O2 + 2 H+ + Cholestenone + 2 Reduced-ferredoxins = H2O + 2 Oxidized-ferredoxins + (25R)-26-hydroxycholest-4-en-3-one
